L-threonine biosynthesis in Streptococcus pneumoniae serotype 19F (strain G54)

Class: Amino-acid biosynthesis

Sub-pathway: L-threonine from L-aspartate
Step 4 of 5: Homoserine kinase, gene thrB (SPG_1301), UniProt B5E5F6, EC 2.7.1.39
  L-homoserine + ATP = O-phospho-L-homoserine + ADP + H(+) [RHEA:13985]
  Location: Cytoplasm
  Function: Catalyzes the ATP-dependent phosphorylation of L-homoserine to L-homoserine phosphate.
  Evidence for the pathway: by sequence model
